Pathway figure: Inhibition of anti-inflammatory pathway through suppressors of cytokine signalling (Socs2/Socs3) in the initiation of hepatocellular carcinoma
Paper: Inhibition of anti-inflammatory pathway through suppressors of cytokine signalling (Socs2/Socs3) in the initiation of hepatocellular carcinoma. Isbah Ashfaq, et al. Saudi J Biol Sci. 2022 Aug;29(8):103348. PMC9253924, F1

Caption: A representation of experimental timeline.
